Organism: Bos taurus
Type: enzyme
General function: Involved in sequence-specific DNA binding

## Associated metabolites
Zinc

Protein: KLF4 protein (gene KLF4, UniProt A7YWE2, BMDBP02493)